Relations between molecules in a Homo sapiens pathway from HumanCyc.
Pathway Commons derived these pairs by rule from the database's reactions. Any PMIDs belong to those reactions, and may not test the pair.

- BHMT catalyses a step that precedes the step catalysed by DMGDH [PMID 6180732, 8798461].
- DMGDH catalyses a step that precedes the step catalysed by SHMT1 [PMID 6180732, 8505317]; SHMT2 [PMID 6180732, 8999870].
- SHMT1 catalyses a step that precedes the step catalysed by DMGDH [PMID 6180732, 8505317]; SHMT2 [PMID 627563, 8999870].
- SHMT2 catalyses a step that precedes the step catalysed by DMGDH [PMID 6180732, 8999870].
- glycine betaine is consumed under control of BHMT [PMID 8798461, 9281325, 18230605, 18457970, 23665415].
- tetrahydrofolyl-poly(glutamic acid) macromolecule is consumed under control of DMGDH [PMID 6180732]; SHMT1 [PMID 8505317, 9753690]; SHMT2 [PMID 8999870].
- L-serine zwitterion is consumed under control of SHMT1 [PMID 8505317, 9753690]; SHMT2 [PMID 8999870].
- glycine zwitterion is consumed under control of SHMT1 [PMID 8505317]; SHMT2 [PMID 8999870, 21876188].
- L-homocysteine zwitterion is consumed under control of BHMT [PMID 8798461].
- N,N-dimethylglycine zwitterion is consumed under control of DMGDH [PMID 6180732, 10767172, 11231903].
- glycine betaine is used to produce L-methionine zwitterion, N,N-dimethylglycine zwitterion [PMID 18457970].
- tetrahydrofolyl-poly(glutamic acid) macromolecule is used to produce glycine zwitterion [PMID 9753690]; sarcosine zwitterion.
- L-serine zwitterion is used to produce glycine zwitterion [PMID 9753690].
- glycine zwitterion is used to produce tetrahydrofolyl-poly(glutamic acid) macromolecule [PMID 9753690]; L-serine zwitterion [PMID 9753690, 21876188].
- sarcosine zwitterion is used to produce glycine zwitterion [PMID 10444331, 22825317].
- L-homocysteine zwitterion is used to produce L-methionine zwitterion, N,N-dimethylglycine zwitterion.
- N,N-dimethylglycine zwitterion is used to produce sarcosine zwitterion [PMID 10767172, 11231903].
- BHMT controls production of L-methionine zwitterion, N,N-dimethylglycine zwitterion [PMID 8798461, 18457970].
- DMGDH controls production of sarcosine zwitterion [PMID 6180732, 10767172, 11231903].
- SHMT1 controls production of L-serine zwitterion, tetrahydrofolyl-poly(glutamic acid) macromolecule [PMID 8505317]; glycine zwitterion [PMID 627563, 3110140, 6795186, 8505317, 9753690, 11802770].
- SHMT2 controls production of glycine zwitterion, tetrahydrofolyl-poly(glutamic acid) macromolecule [PMID 8999870]; L-serine zwitterion [PMID 8999870, 21876188].
- glycine betaine reacts with L-homocysteine zwitterion.
- tetrahydrofolyl-poly(glutamic acid) macromolecule reacts with L-serine zwitterion [PMID 9753690]; N,N-dimethylglycine zwitterion, sarcosine zwitterion.

Genes (4): BHMT, DMGDH, SHMT1, SHMT2
Small molecules (8): L-homocysteine zwitterion; L-methionine zwitterion; L-serine zwitterion; N,N-dimethylglycine zwitterion; glycine betaine; glycine zwitterion; sarcosine zwitterion; tetrahydrofolyl-poly(glutamic acid) macromolecule

Pathway: glycine betaine degradation II (mammalian)